pdia5 (ZFIN:ZDB-GENE-030521-5)
GO-CAM causal activity model. Organism: Danio rerio.

Annotated activities:
- pdia5 acts causally upstream of or within hemopoiesis [PMID 25010335]